Glycogen catabolic process 2 (Mouse)
Organism: Mus musculus
Type: Gene Ontology causal activity model
Sourced from: gomodel:R-HSA-70221

Steps, upstream to downstream:
1. phosphorylase kinase activity, enabled by Phkg1 [PMID 28725458]
   occurs in: cytosol
   part of: glycogen catabolic process [PMID 25340394]
   directly positively regulates (+) step 2 (Pygb glycogen phosphorylase activity)

2. glycogen phosphorylase activity, enabled by Pygb [PMID 32446205]
   occurs in: cytosol
   part of: glycogen catabolic process [PMID 32446205]
   provides input for step 3 (Agl 4-alpha-glucanotransferase activity); step 7 (Pgm1 phosphoglucomutase activity); step 6 (Pgm2 phosphoglucomutase activity)

3. 4-alpha-glucanotransferase activity, enabled by Agl [PMID 24613482]
   occurs in: cytosol [PMID 24613482]
   part of: glycogen catabolic process [PMID 24613482]
   provides input for step 4 (Agl amylo-alpha-1,6-glucosidase activity)

4. amylo-alpha-1,6-glucosidase activity, enabled by Agl [PMID 24613482, PMID 25092169]
   occurs in: cytosol [PMID 24613482]
   part of: glycogen catabolic process [PMID 24613482, PMID 25092169]
   provides input for step 5 (Pygb glycogen phosphorylase activity)

5. glycogen phosphorylase activity, enabled by Pygb [PMID 32446205]
   occurs in: cytosol
   part of: glycogen catabolic process [PMID 32446205]
   provides input for step 7 (Pgm1 phosphoglucomutase activity); step 6 (Pgm2 phosphoglucomutase activity)

6. phosphoglucomutase activity, enabled by Pgm2 [PMID 4646763]
   occurs in: cytosol
   output: alpha-D-glucose 6-phosphate(2-) [PMID 4646763]
   part of: glycogen catabolic process [PMID 927504]

7. phosphoglucomutase activity, enabled by Pgm1 [PMID 4646763]
   occurs in: cytosol
   output: alpha-D-glucose 6-phosphate(2-) [PMID 4646763]
   part of: glycogen catabolic process [PMID 28882528]

Gene products: Agl, Pgm1, Pgm2, Phkg1, Pygb